3-deoxy-D-manno-octulosonate biosynthesis in Syntrophobacter fumaroxidans (strain DSM 10017 / MPOB)

Class: Carbohydrate biosynthesis

Sub-pathway: 3-deoxy-D-manno-octulosonate from D-ribulose 5-phosphate
Step 2 of 3: 2-dehydro-3-deoxyphosphooctonate aldolase, gene kdsA (Sfum_2074), UniProt A0LK05, EC 2.5.1.55
  D-arabinose 5-phosphate + phosphoenolpyruvate + H2O = 3-deoxy-alpha-D-manno-2-octulosonate-8-phosphate + phosphate [RHEA:14053]
  Location: Cytoplasm
  Evidence for the pathway: by sequence model
